HDAC6 (histone deacetylase 6)
Signalling relations curated in SPIKE. Organism: Homo sapiens.

- Member of: HDACs (family)
- Upstream: MIR433 inhibits (-) HDAC6. flow cytometry [Simon 2010, PMID 20181727]
- Upstream: AURKA activates (+) HDAC6 by phosphorylation [Pugacheva 2007, PMID 17604723]
- Upstream: EP300 inhibits (-) HDAC6 by acetylation [Han 2009, PMID 19344692]
- Downstream: HDAC6 activates (+) HSP90 by deacetylation, acting on HSP90B1 [Kekatpure 2009, PMID 19158084]
- Downstream: HDAC6 activates (+) CTTN by deacetylation [Zhang 2007, PMID 17643370]
- Downstream: HDAC6 inhibits (-) Tubulin alpha by deacetylation, acting on TUBA4B [Matsuyama 2002, PMID 12486003] [Hubbert 2002, PMID 12024216] [Deribe 2009, PMID 20029029]
- Downstream: HDAC6 inhibits (-) the regulation of ERBB2 by ELAVL1 by transcription regulation, acting on ELAVL1 [Scott 2008, PMID 18644987]
- Downstream: HDAC6 activates (+) HSP90AA1 by deacetylation [Lanneau 2008, PMID 18266962]
- Interacts with: MED10 (Y2H) [PMID 17145710]; MED19 (Y2H) [PMID 17145710]; UBC [PMID 12354939]; H4C5 [PMID 10220385]; SIRT2 (IP) [PMID 12620231, 16189514]; ZBTB16 (IP) [PMID 15467736, 16189514]; CDC20 (IP) [PMID 19167333]; TUBA1A [PMID 12024216]; TUBA4A [PMID 12024216]; MED9 (Y2H) [PMID 17145710]; BRMS1 (Y2H) [PMID 17145710]; DCTN1 [PMID 12024216]; HDAC11 (IP) [PMID 16189514]; CYLD (IP) [PMID 19893491]; PLAA (IP) [PMID 16189514]; FYN [PMID 17474147]; SLK [PMID 17474147]; BCOR (IP) [PMID 16713569]; RELB (Y2H) [PMID 14743216, 17145710]